Curated chemical-gene interactions, Comparative Toxicogenomics Database
Organism: Bos taurus

Effects on cell and tissue processes:
- [the compound results in decreased activity of AHCY protein] which results in increased apoptotic DNA fragmentation, in Pulmonary Artery, Endothelial Cells, Cells, Cultured (PMID 9277463)
- [the compound results in decreased activity of AHCY protein] which results in increased apoptotic process, in Pulmonary Artery, Endothelial Cells, Cells, Cultured (PMID 9277463)

Compound: 3-deazaadenosine (MeSH C018258)
